SGCD: innate immunity interactions
Curated in InnateDB. Organism: Homo sapiens.

EGR1 interacts with SGCD (physical association; SGCD dna). chromatin immunoprecipitation assay, prostate cancer cell line, PMID 19032775